One subsystem of Dikicioglu2018 - Genome-scale metabolic model of Saccharomyces cerevisiae including comprehensive iron metabolism network (BioModels MODEL1709260000), a genome-scale metabolic model of Saccharomyces cerevisiae S288C: 2 reactions and 2 genes.
The model assigns no subsystems; reactions are grouped by the KEGG pathway of their KEGG reaction, so a group may be only a fragment of its pathway.

reaction | equation | compartment | EC | gene rule | PMID
glycine hydroxymethyltransferase | L-serine + THF <-> 5,10-methylenetetrahydrofolate + H2O + L-glycine | cytoplasm | - | SHM2 | 8852837
glycine hydroxymethyltransferase | L-serine + THF <-> 5,10-methylenetetrahydrofolate + H2O + L-glycine | mitochondrion | - | SHM1 | 22672422, 8852837

Genes: SHM2, SHM1

Subsystem: Cyanoamino acid metabolism